Snhg15 (MGI:MGI:3650059)
Organism: Mus musculus
Type: Gene Ontology causal activity model

Annotated activities:
- Snhg15 acts causally upstream of or within positive regulation of myoblast proliferation [PMID 32483152]
- Snhg15 acts causally upstream of or within skeletal muscle tissue regeneration [PMID 32483152]
- Snhg15 acts causally upstream of or within response to wounding [PMID 32483152]
- Snhg15 acts causally upstream of or within satellite cell activation involved in skeletal muscle regeneration [PMID 32483152]
- Snhg15 acts causally upstream of or within skeletal muscle satellite cell proliferation [PMID 32483152]
- Snhg15 acts causally upstream of or within skeletal muscle satellite cell differentiation [PMID 32483152]
- Snhg15 acts causally upstream of or within proteasome-mediated ubiquitin-dependent protein catabolic process (input Sugt1) [PMID 32483152]
- Snhg15 acts causally upstream of or within mitotic spindle assembly (occurs in cellular_component; occurs in myoblast) [PMID 32483152]
- Snhg15 acts causally upstream of or within attachment of mitotic spindle microtubules to kinetochore (occurs in cellular_component; occurs in skeletal muscle satellite cell) [PMID 32483152]
- Snhg15 acts causally upstream of or within protein localization to kinetochore (input Dsn1; input Ndc80) [PMID 32483152]
- Snhg15 has protein binding; input Sugt1 [PMID 32483152]
Other statements:
- Snhg15 (located in cytoplasm (part of myoblast)) [PMID 32483152]
- Snhg15 (located in cytoplasm (part of skeletal muscle satellite cell)) [PMID 32483152]